BRCA1/BRCA2-containing complex subunit 3
KEGG ortholog K11864
Symbol: BRCC3, BRCC36
EC: 3.4.19.-

[Pathways]
Homologous recombination (map03440)
NOD-like receptor signaling pathway (map04621)

[Functional classification]
KEGG Orthology (KO) > Brite Hierarchies > Protein families: metabolism > Peptidases and inhibitors
KEGG Orthology (KO) > Brite Hierarchies > Protein families: genetic information processing > Ubiquitin system
KEGG Orthology (KO) > Brite Hierarchies > Protein families: genetic information processing > Chromosome and associated proteins
KEGG Orthology (KO) > Brite Hierarchies > Protein families: genetic information processing > DNA repair and recombination proteins
Peptidases and inhibitors > Metallo peptidases > Family M67
Ubiquitin system > Ubiquitin ligases (E3) > Multi subunit type E3 > BRCC complex
Ubiquitin system > Deubiquitinating enzyme (DUB) > Ubiquitin-specific proteases (UBPs) > JAMM
Ubiquitin system > Deubiquitinating enzyme (DUB) > Ubiquitin-specific proteases (UBPs) > BRISC complex
Chromosome and associated proteins > Eukaryotic type > Centrosome formation proteins > Microtubules and associated factors > BRISC complex
DNA repair and recombination proteins > Eukaryotic type > DSBR (double strand breaks repair) > HR (homologous recombination) > BRCA1-A complex

[Genes in model organisms]
Homo sapiens (human): BRCC3
Mus musculus (house mouse): Brcc3, Brcc3dc
Arabidopsis thaliana (thale cress): BRCC36A, BRCC36B
Rattus norvegicus (rat): Brcc3dc, Brcc3
Danio rerio (zebrafish): brcc3
Oryza sativa japonica (Japanese rice): 4339481

[References]
Shao G et al. The Rap80-BRCC36 de-ubiquitinating enzyme complex antagonizes RNF8-Ubc13-dependent ubiquitination events at DNA double strand breaks. Proc Natl Acad Sci U S A 106:3166-71 (2009) doi:10.1073/pnas.0807485106
Kenwrick S et al. Isolation and sequence of two genes associated with a CpG island 5' of the factor VIII gene. Hum Mol Genet 1:179-86 (1992) PMID:1303175
